AVPR1B (arginine vasopressin receptor 1B)
Signalling relations curated in SPIKE. Organism: Homo sapiens.

Member of: Rhodopsin-beta (family)